IMP biosynthesis via de novo pathway in Acidithiobacillus ferrooxidans (strain ATCC 53993 / BNL-5-31) (Leptospirillum ferrooxidans (ATCC 53993))

Class: Purine metabolism

Sub-pathway: 5-amino-1-(5-phospho-D-ribosyl)imidazole-4-carboxamide from 5-amino-1-(5-phospho-D-ribosyl)imidazole-4-carboxylate
Step 1 of 2: Phosphoribosylaminoimidazole-succinocarboxamide synthase, gene purC (Lferr_1989), UniProt B5ELM2, EC 6.3.2.6
  5-amino-1-(5-phospho-D-ribosyl)imidazole-4-carboxylate + L-aspartate + ATP = (2S)-2-[5-amino-1-(5-phospho-beta-D-ribosyl)imidazole-4-carboxamido]succinate + ADP + phosphate + 2 H(+) [RHEA:22628]
  Evidence for the pathway: by sequence model

Sub-pathway: 5-formamido-1-(5-phospho-D-ribosyl)imidazole-4-carboxamide from 5-amino-1-(5-phospho-D-ribosyl)imidazole-4-carboxamide (10-formyl THF route)
Step 1 of 1: Bifunctional purine biosynthesis protein PurH, gene purH (Lferr_1907), UniProt B5EL42, EC 2.1.2.3, 3.5.4.10
  (6R)-10-formyltetrahydrofolate + 5-amino-1-(5-phospho-beta-D-ribosyl)imidazole-4-carboxamide = 5-formamido-1-(5-phospho-D-ribosyl)imidazole-4-carboxamide + (6S)-5,6,7,8-tetrahydrofolate [RHEA:22192]
  IMP + H2O = 5-formamido-1-(5-phospho-D-ribosyl)imidazole-4-carboxamide [RHEA:18445]
  Evidence for the pathway: by sequence model

Sub-pathway: IMP from 5-formamido-1-(5-phospho-D-ribosyl)imidazole-4-carboxamide
Step 1 of 1: Bifunctional purine biosynthesis protein PurH, gene purH (Lferr_1907), UniProt B5EL42, EC 2.1.2.3, 3.5.4.10
  (6R)-10-formyltetrahydrofolate + 5-amino-1-(5-phospho-beta-D-ribosyl)imidazole-4-carboxamide = 5-formamido-1-(5-phospho-D-ribosyl)imidazole-4-carboxamide + (6S)-5,6,7,8-tetrahydrofolate [RHEA:22192]
  IMP + H2O = 5-formamido-1-(5-phospho-D-ribosyl)imidazole-4-carboxamide [RHEA:18445]
  Evidence for the pathway: by sequence model
